Crosstalk between high-density lipoproteins and endothelial cells in health and disease: Insights into sex-dependent modulation
Crosstalk between high-density lipoproteins and endothelial cells in health and disease: Insights into sex-dependent modulation. Elisa Dietrich, et al. Front Cardiovasc Med. 2022;9:989428. PMC9594152, F2

Sex-specific gene expression patterns and sexual hormones influence EC response to stimuli and EC-HDL cross talk. ECs derived from female donors (left) display reduced sensibility to stress and inflammation thanks to the activation of sex-specific pathways involved in stress response. Estradiol is able to reduce inflammation by reducing MCP-1 release and VCAM-1 expression. Furthermore, estradiol bound to HDLs is able to strongly activate SR-BI pathway increasing the NO production (, , , ). On the contrary, ECs derived from male donors (right) display a stronger susceptibility to inflammation, increased levels of oxidative stress and autophagy (–). Testosterone also contributes to create a pro-inflammatory environment by favoring the transformation of macrophages into foam cells (). Estrogens stimulate NO production in both sexes through the activation of ER receptors (). In contrast, androgen receptors are able to increase the expression of genes involved in cell viability, proliferation and angiogenesis/repair both in men and women ECs ().
